Curated chemical-gene interactions, Comparative Toxicogenomics Database
Organism: Rana temporaria

Effects on cell and tissue processes:
- chelerythrine inhibits the reaction [[Sodium Chloride deficiency co-treated with the compound] promotes the reaction [Chlorides results in increased potassium ion import across plasma membrane]], in Erythrocytes, Cells, Cultured (PMID 19936761)
- Genistein inhibits the reaction [[Sodium Chloride deficiency co-treated with the compound] promotes the reaction [Chlorides results in increased potassium ion import across plasma membrane]], in Erythrocytes, Cells, Cultured (PMID 19936761)
- Okadaic Acid inhibits the reaction [[Sodium Chloride deficiency co-treated with the compound] promotes the reaction [Chlorides results in increased potassium ion import across plasma membrane]], in Erythrocytes, Cells, Cultured (PMID 19936761)
- the compound results in decreased potassium ion import across plasma membrane, in Erythrocytes, Cells, Cultured (PMID 19936761)
- [Sodium Chloride deficiency co-treated with the compound] promotes the reaction [Chlorides results in increased potassium ion import across plasma membrane], in Erythrocytes, Cells, Cultured (PMID 19936761)
- Sodium Fluoride inhibits the reaction [[Sodium Chloride deficiency co-treated with the compound] promotes the reaction [Chlorides results in increased potassium ion import across plasma membrane]], in Erythrocytes, Cells, Cultured (PMID 19936761)

Compound: Ouabain (MeSH D010042)
